trehalose-trans-keto-mono-mycolate (cpd26571) in ModelSEED biochemistry

formula C98H188O14, charge 0, mass 1602.0; SMILES CCCCCCCCCCCCCCCCCCCCCCCCCCC(C(=O)OC[C@H]1O[C@H](O[C@H]2O[C@H](CO)[C@@H](O)[C@H](O)[C@H]2O)[C@H](O)[C@@H](O)[C@@H]1O)[C@H](O)CCCCCCCCCCCCCCCCC1CC1C(C)CCCCCCCCCCCCCCCCC(=O)C(C)CCCCCCCCCCCCCCCCC; InChIKey ZHIKIEYTXXJMOG-UQWWGAJESA-N

MetaCyc CPD1G-1354

Formed in:
- H2O + 6-O-trans-keto-mycolyl-trehalose-6-phosphate => Phosphate + trehalose-trans-keto-mono-mycolate (rxn26564, EC 3.1.3.12)
- H2O [inside] + ATP [inside] + trehalose-trans-keto-mono-mycolate [inside] => ADP [inside] + Phosphate [inside] + H+ [inside] + trehalose-trans-keto-mono-mycolate [outside] (rxn26667, EC 3.6.3.-)
Consumed in:
- 2 trehalose-trans-keto-mono-mycolate <=> TRHL + trehalose-trans-keto-di-mycolate (rxn26548, EC 2.3.1.-)
- trehalose-trans-keto-mono-mycolate + Mycobacterial-Arabinogalactans <=> TRHL + arabinogalactan-trans-keto-mycolate (rxn26576, EC 2.3.1.-)